YBL029C-A (SGD:S000007591)
Organism: Saccharomyces cerevisiae S288C
Type: Gene Ontology causal activity model

Annotated activities:
- YBL029C-A has no recorded biological process [GO_REF:0000015]
- YBL029C-A has zinc ion binding [PMID 30358795]
Other statements:
- YBL029C-A (located in plasma membrane) [PMID 16622836]